GcvA regulon
Shewanella sp MR-4, RegPrecise 3

Biological process: Glycine metabolism
Effector: Glycine
Regulator family: LysR
Regulator locus tag: Shewmr4_2724
Regulog: GcvA - Shewanellaceae
Regulator type: Transcription factor
Regulation mode: activator (repressor)
Size: 11 genes in 7 operons
Method: comparative genomics reconstruction; positions are relative to the first gene's start codon

Regulated operons:
Operon SO3987
  Site: ATTAGTATAACTAAT at -109 (score 5.6)
  SO3987 (Shewmr4_0652): hypothetical protein
Operon SO3342
  Sites: ATTAAATATTCTAAT at -99 (score 5.1); TTTAAATAATCTCAT at -77 (score 4.2)
  SO3342 (Shewmr4_1203): putative membrane protein
Operon SO2753
  Site: ATTAGCAAAACTAAT at -255 (score 5.2)
  SO2753 (Shewmr4_2373): Prolyl endopeptidase (EC 3.4.21.26)
Operon sdaA
  Site: ATCAAAAAAACTAAT at -199 (score 4.4)
  sdaA (Shewmr4_1725): L-serine dehydratase 1 (EC 4.3.1.17)
Operon gcvT-gcvH-gcvP
  Site: ATGAGAAAATCTAAT at -298 (score 5.5)
  gcvT (Shewmr4_3331): Aminomethyltransferase (glycine cleavage system T protein) (EC 2.1.2.10)
  gcvH (Shewmr4_3330): Glycine cleavage system H protein
  gcvP (Shewmr4_3329): Glycine dehydrogenase [decarboxylating] (glycine cleavage system P protein) (EC 1.4.4.2)
Operon gcvA-SO1534
  Site: ATTAGAAAAACTAAT at -38 (score 5.6)
  gcvA (Shewmr4_2724): Glycine cleavage system transcriptional activator GcvA
  SO1534 (Shewmr4_2723): Predicted hydrolase of the alpha/beta-hydrolase fold
Operon kbl-tdh
  Site: ATTAGTTTTTATAAT at -148 (score 5)
  kbl (Shewmr4_3900): 2-amino-3-ketobutyrate coenzyme A ligase (EC 2.3.1.29)
  tdh (Shewmr4_3901): L-threonine 3-dehydrogenase (EC 1.1.1.103)
